Candidate Homo sapiens genes, from OCR of the figure and alias matching: IL2, IL4, EGF, NGF, LTA, CD4, RELB, RELA, REL

Caption: The path diagram of the nuclear factor kappa B (NF-κB) signalling pathway. The highlighted genes represent heart failure-associated genes.
Paper: Investigating the Mechanisms of Action of Depside Salt from Salvia miltiorrhiza Using Bioinformatic Analysis. Hua Li, et al. Evid Based Complement Alternat Med. 2017;2017:5671860. PMC5733868, F4
Pathway figure: Path diagram of the nuclear factor kappa B (NFKB) signalling pathway
